MNXR144006: thioglucosidase

Reaction: D-glucose (MNXM1364061) + (Z)-4-methylsufinylbutyl-N-(sulfonatooxy)methanimidothioate (MNXM165661) + H(+) (MNXM1) = glucoraphanin (MNXM1372110) + H2O (WATER)
Mass and charge balanced.
EC numbers: 3.2.1.147 (thioglucosidase)

The same reaction in each source database:
- MetaCyc RXN-18226: glucoraphanin + H2O => 2-[4-(methylsulfanyl)butyl]-sulfinylhydroximate-O-sulfate + D-glucopyranose
- Rhea 69240: glucoraphanin + H2O = (Z)-4-methylsufinylbutyl-N-(sulfonatooxy)methanimidothioate + D-glucose + H(+)
- ModelSEED rxn42104: H2O + Glucoraphanin = D-Glucose + H+ + 2-[4-(methylsulfanyl)butyl]-sulfinylhydroximate-O-sulfate
